Caption: (A) In juvenile wild-type mice, closing one eye for several days causes the loss of projections on the inactive pathway from the retina to the visual cortex (red lines for this polysynaptic pathway) and gains on the active pathway (green). In the adult, several pathways function as brakes on this plasticity in ocular dominance. Lynx1 inhibits nAChRs. Myelin inhibitors or CSPG-rich perineuronal nets also prevent rearrangement (, ). Specific interventions can remove each of these brakes, including acetylcholinesterase inhibitors (AChE-I), NgR decoy protein, and chondroitinase (ChABC). (B) Nicotinic receptors are found on both pre- and postsynaptic elements of excitatory and inhibitory cortical neurons. Regulation of nAChRs by Lynx1 likely influences the balance of synaptic excitation and inhibition, and calcium influx through nAChRs may contribute to biochemical signaling pathways.
Paper: Lynx for Braking Plasticity. Michael J. Higley, et al. Science. ;330(6008):1189-1190. PMC3244692, F1
Pathway figure: Lynx for Braking Plasticity
